MNXR101803: Na+/H+ antiporter, chloroplast

Reaction: PMF (MNXM01) [side 1] + Na(+) (MNXM27) [side 2] = PMF (MNXM01) [side 2] + Na(+) (MNXM27) [side 1]
Mass and charge balanced. Transport between compartments.
Compounds:
- PMF (MNXM01; mnx:PMF), H, charge 1, SMILES [H+]
- Na(+) (MNXM27; chebi:29101), Na, charge 1, SMILES [Na+]

The same reaction in each source database:
- BiGG NA1Hth (Na+/H+ antiporter, chloroplast): H+ [cytosol] + Sodium [chloroplast] = Sodium [cytosol] + H+ [chloroplast]
- BiGG NA1Htm (Na+/H+ antiporter, mitochondrial): H+ [cytosol] + Sodium [mitochondrion] = Sodium [cytosol] + H+ [mitochondrion]
- BiGG NAt3_1 (Sodium proton antiporter HNA is 11): H+ [cytosol] + Sodium [extracellular] = Sodium [cytosol] + H+ [extracellular]
- BiGG NAt3_1g (Sodium proton antiporter (H:NA is 1:1)): H+ [cytosol] + Sodium [Golgi] = Sodium [cytosol] + H+ [Golgi]
- BiGG NAt3pp (Sodium transport out via proton antiport (cytoplasm to periplasm)): H+ [cytosol] + Sodium [periplasm] = Sodium [cytosol] + H+ [periplasm]
- MetaCyc TRANS-RXN-101 (sodium:proton antiport): Na+ [inside] + H+ [outside] => H+ [inside] + Na+ [outside]
- Rhea 29419: Na(+)(in) + H(+)(out) = Na(+)(out) + H(+)(in)
- SABIO-RK 14625#2 (14625): Na+ [inside] + H+ [outside] <=> Na+ [outside] + H+ [inside]
- ModelSEED rxn05209 (TRANS-RXNBWI-115525.ce.maizeexp.NA+_NA+; Na+/H(+) antiporter; Na+/H+ antiporter; Proton sodium antiport; Sodium/proton antiport; sodium proton antiporter (H:NA is 1:1); sodium transport out via proton antiport; sodium:proton antiport; sodiumprotonantiporter-H-NAis1-1): H+ [inside] + Na+ [outside] = H+ [outside] + Na+ [inside]
- ModelSEED rxn08984 (Sodium/proton antiport; Na+/H(+) antiporter; Na+/H+ antiporter; Proton sodium antiport; TRANS-RXN-101.cp; sodium proton antiporter (H:NA is 1:1); sodium transport out via proton antiport; sodium:proton antiport; sodiumprotonantiporter-H-NAis1-1): H+ [outside] + Na+ [inside] = H+ [inside] + Na+ [outside]
- ModelSEED rxn34392 (Na+/H+ antiporter, chloroplast; Na+/H(+) antiporter; Na+/H+ antiporter; Proton sodium antiport; R_NA1Hth; Sodium/proton antiport; sodium proton antiporter (H:NA is 1:1); sodium transport out via proton antiport; sodium:proton antiport; sodiumprotonantiporter-H-NAis1-1): H+ [outside] + Na+ [inside] = H+ [inside] + Na+ [outside]
- ModelSEED rxn34514 (Na+/H+ antiporter, mitochondrial; Na+/H(+) antiporter; Na+/H+ antiporter; Proton sodium antiport; R_NA1Htm; Sodium/proton antiport; sodium proton antiporter (H:NA is 1:1); sodium transport out via proton antiport; sodium:proton antiport; sodiumprotonantiporter-H-NAis1-1): H+ [outside] + Na+ [inside] = H+ [inside] + Na+ [outside]
- VMH NAt3: h [extracellular] + Sodium [cytosol] => h [cytosol] + Sodium [extracellular]
- VMH NAt3_1: h [extracellular] + Sodium [cytosol] => h [cytosol] + Sodium [extracellular]
- VMH NAt3_1g: Sodium [cytosol] + h [Golgi] => h [cytosol] + Sodium [Golgi]
- VMH NAt3_1pp: h [periplasm] + Sodium [cytosol] => h [cytosol] + Sodium [periplasm]
- VMH NAt3pp: h [periplasm] + Sodium [cytosol] => h [cytosol] + Sodium [periplasm]
